SynGO synapse annotation of Lrrc4b
GO-CAM causal activity model. Organism: Rattus norvegicus.
Rationale: Fig.4: "Direct aggregation of NGL-3 on the surface of dendrites induces coclustering of excitatory postsynaptic proteins" Fig.5: "Knockdown of NGL-3 leads to decreases in the number and function of excitatory synapses" Fig.8: "LAR expressed in non-neural cells induces excitatory postsynaptic differentiation in contacting dendrites". Experimental description: Dissociated culture is of rat species: " Briefly, primary hippocampal neuron cultures at 10 d in vitro (10 DIV) prepared from embryonic day 18-19 (E18-19) rats were cocultured with HEK293T cells expressing NGLs, LAR or EGFP, followed by immunostaining at 13 DIV. " 15/01/2018 Pim - Overexpressed LRRC4b is of rat species: "Full-length human NGL-1 (NM_020929, amino acids 1-641) and rat NGL-3 (XM_218615, amino acids 1-709) were subcloned into pEGFP-N1 (Clontech)."
Gene products: Lrrc4b

Annotated activities:
1. activity of Lrrc4b [PMID 19252495]
   part of: regulation of postsynaptic density assembly (occurs in glutamatergic synapse (part of hippocampal formation)) [PMID 19252495]